Reaction: ajugose + myo-inositol = alpha-D-galactosyl-(1->3)-1D-myo-inositol + verbascose
Mass and charge balanced.
Compounds:
- ajugose (MNXM10611; chebi:28554), C36H62O31, charge 0, SMILES OC[C@H]1O[C@H](OC[C@H]2O[C@H](OC[C@H]3O[C@H](OC[C@H]4O[C@H](OC[C@H]5O[C@H](O[C@]6(CO)O[C@H](CO)[C@@H](O)[C@@H]6O)[C@H](O)[C@@H](O)[C@@H]5O)[C@H](O)[C@@H](O)[C@H]4O)[C@H](O)[C@@H](O)[C@H]3O)[C@H](O)[C@@H](O)[C@H]2O)[C@H](O)[C@@H](O)[C@H]1O
- myo-inositol (MNXM1105941; chebi:17268), C6H12O6, charge 0, SMILES O[C@H]1[C@H](O)[C@@H](O)[C@H](O)[C@@H](O)[C@H]1O
- alpha-D-galactosyl-(1->3)-1D-myo-inositol (MNXM1371206; chebi:17505), C12H22O11, charge 0, SMILES OC[C@H]1O[C@H](O[C@@H]2[C@@H](O)[C@H](O)[C@@H](O)[C@H](O)[C@@H]2O)[C@H](O)[C@@H](O)[C@H]1O
- verbascose (MNXM7880; chebi:28586), C30H52O26, charge 0, SMILES OC[C@H]1O[C@H](OC[C@H]2O[C@H](OC[C@H]3O[C@H](OC[C@H]4O[C@H](O[C@]5(CO)O[C@H](CO)[C@@H](O)[C@@H]5O)[C@H](O)[C@@H](O)[C@@H]4O)[C@H](O)[C@@H](O)[C@H]3O)[C@H](O)[C@@H](O)[C@H]2O)[C@H](O)[C@@H](O)[C@H]1O

The same reaction in each source database:
- ModelSEED: Galactinol + Verbascose = L-Inositol + Ajugose

Names: RXN-8288.c; RXN-8288; rxn1327_m
EC numbers: 2.4.1.-
Source identifiers: ModelSEED rxn24754, ModelSEED rxn33385
MetaNetX MNXR197120
